Pathway figure: Proposed mechanistic scheme: MELK is critical for metastasis, mitotic progression, and programmed death of LUAD
Paper: MELK is an oncogenic kinase essential for metastasis, mitotic progression, and programmed death in lung carcinoma. Qin Tang, et al. Signal Transduct Target Ther. 2020;5:279. PMC7708490, F7
Candidate Homo sapiens genes, from OCR of the figure and alias matching: MELK, PLK1, TWIST1, CDC25C, CDH1, MMP7, CDH2, CDK1
Candidate Mus musculus genes, from OCR of the figure and alias matching: Melk, Plk1, Twist1, Cdc25c, Cdh1, Mmp7, Cdh2, Cdk1

Caption: Proposed mechanistic scheme: MELK is critical for metastasis, mitotic progression, and programmed death of LUAD. MELK promoted EMT by regulating expression of Slug and Twist1. In addition, MELK promoted cell cycle by regulating PLK1-CDC25C-CDK1 pathway. In contrast, Inhibiting MELK arrested cell cycle and induced apoptosis-mediated pyroptosis
